Organism: Bos taurus
Type: enzyme
General function: Energy production and conversion
Specific function: Subunit of the integral membrane V0 complex of vacuolar ATPase. Vacuolar ATPase is responsible for acidifying a variety of intracellular compartments in eukaryotic cells, thus providing most of the energy required for transport processes in the vacuolar system. May play a role in coupling of proton transport and ATP hydrolysis. May play a role in cilium biogenesis through regulation of the transport and the localization of proteins to the cilium (By similarity). In aerobic conditions, involved in intracellular iron homeostasis, thus triggering the activity of Fe(2+) prolyl hydroxylase (PHD) enzymes, and leading to HIF1A hydroxylation and subsequent proteasomal degradation (By similarity).

Associated metabolites
Hydrogen

Protein: V-type proton ATPase subunit d 1 (gene ATP6V0D1, UniProt P61420, BMDBP00724)